A drug

Properties
  Formula: C22H19ClO3. C11H16ClN5. HCl
  Exact mass: 655.1884
  Mol weight: 657.02
  Component: Atovaquone, Proguanil hydrochloride

Efficacy
  Antimalarial

Diseases
  Malaria

Metabolism
  Enzyme: CYP2C19

Interactions
  Drug interaction

Class
  Metabolizing enzyme substrate
  DG01639  CYP2C19 substrate

This drug is Atovaquone and proguanil hydrochloride.
KEGG drug D02472
Also called: Malarone (TN)

Products
  ATOVAQUONE AND PROGUANIL HYDROCHLORIDE (A-S Medication Solutions), ATOVAQUONE AND PROGUANIL HYDROCHLORIDE (Aidarex Pharmaceuticals LLC), ATOVAQUONE AND PROGUANIL HYDROCHLORIDE (Blenheim Pharmacal), ATOVAQUONE AND PROGUANIL HYDROCHLORIDE (BluePoint Laboratories), ATOVAQUONE AND PROGUANIL HCL (Bryant Ranch Prepack), ATOVAQUONE AND PROGUANIL HYDROCHLORIDE (Dispensing Solutions), ATOVAQUONE AND PROGUANIL HYDROCHLORIDE (Mylan Pharmaceuticals), ATOVAQUONE AND PROGUANIL HYDROCHLORIDE (PD-Rx Pharmaceuticals), ATOVAQUONE AND PROGUANIL HCL (PD-Rx Pharmaceuticals), ATOVAQUONE AND PROGUANIL HCL (Prasco Laboratories), ATOVAQUONE AND PROGUANIL HYDROCHLORIDE (Proficient Rx LP), ATOVAQUONE AND PROGUANIL HYDROCHLORIDE (Rebel Distributors Corp), ATOVAQUONE AND PROGUANIL HYDROCHLORIDE (St. Mary's Medical Park Pharmacy), ATOVAQUONE AND PROGUANIL HYDROCHLORIDE PEDIATRIC (Glenmark Pharmaceuticals)

Classification
  Anatomical Therapeutic Chemical (ATC) classification > P ANTIPARASITIC PRODUCTS, INSECTICIDES AND REPELLENTS > P01 ANTIPROTOZOALS > P01B ANTIMALARIALS > P01BB Biguanides > P01BB51 Proguanil and atovaquone
  USP drug classification > Antiparasitics > Antiprotozoals > Atovaquone/ Proguanil Hydrochloride
  Therapeutic category of drugs in Japan > 6  Agents against pathologic organisms and parasites > 64  Parasitics (systemic) > 641  Antiprotozoans > 6419  Others
  Drug groups > Metabolizing enzyme substrate > DG01639  CYP2C19 substrate
  Antimicrobials > Antiparasitics > Antmalarials > Biguanide
  New drug approvals in Japan [br08318.html] > Drugs with new active ingredients
  Drug metabolizing enzymes and transporters [br08309.html] > Drug metabolizing enzymes

Comment
  Proguanil is primarily metabolized by CYP2C19.
  Therapeutic category: 6419
  ATC code: P01BB51
  Product: D02472<JP/US>

Cross-references
  CAS: 156879-69-5
  PubChem: 17396658
  LigandBox: D02472
